Reaction: Phenylalanyl-Threonyl-Lysine [side 1] = Phenylalanyl-Threonyl-Lysine [side 2]
Mass and charge balanced. Transport between compartments.
Compounds:
- Phenylalanyl-Threonyl-Lysine (MNXM744843; biggM:phethrlys), C19H31N4O5, charge 1, SMILES C[C@@H](O)[C@H](NC(=O)[C@H](N)CC1=CC=CC=C1)C(=O)N[C@H](CCCC[NH3+])C(=O)O

The same reaction in each source database:
- BiGG: Phenylalanyl-Threonyl-Lysine [model boundary] = Phenylalanyl-Threonyl-Lysine [extracellular]

Names: Exchange of PheThrLys

Source identifiers: BiGG EX_phethrlys_e
MetaNetX MNXR157031
